Pathway: L-valine biosynthesis
Organism: Acinetobacter baumannii (strain SDF)

Class: Amino-acid biosynthesis

Sub-pathway: L-valine from pyruvate
Step 2 of 4: Ketol-acid reductoisomerase (NADP(+)), gene ilvC (ABSDF2975), UniProt B0VKP5, EC 1.1.1.86
  (2R)-2,3-dihydroxy-3-methylbutanoate + NADP(+) = (2S)-2-acetolactate + NADPH + H(+) [RHEA:22068]
  (2R,3R)-2,3-dihydroxy-3-methylpentanoate + NADP(+) = (S)-2-ethyl-2-hydroxy-3-oxobutanoate + NADPH + H(+) [RHEA:13493]
  Cofactors: Mg(2+)
  Function: Involved in the biosynthesis of branched-chain amino acids (BCAA). Catalyzes an alkyl-migration followed by a ketol-acid reduction of (S)-2-acetolactate (S2AL) to yield (R)-2,3-dihydroxy-isovalerate. In the isomerase reaction, S2AL is rearranged via a Mg-dependent methyl migration to produce 3-hydroxy-3-methyl-2-ketobutyrate (HMKB). In the reductase reaction, this 2-ketoacid undergoes a metal-dependent reduction by NADPH to yield (R)-2,3-dihydroxy-isovalerate.
  Evidence for the pathway: by sequence model
Step 3 of 4: Dihydroxy-acid dehydratase, gene ilvD (ABSDF3647), UniProt B0VQ11, EC 4.2.1.9
  (2R)-2,3-dihydroxy-3-methylbutanoate => 3-methyl-2-oxobutanoate + H2O [RHEA:24809]
  (2R,3R)-2,3-dihydroxy-3-methylpentanoate => (S)-3-methyl-2-oxopentanoate + H2O [RHEA:27694]
  Cofactors: [2Fe-2S] cluster, Mg(2+)
  Evidence for the pathway: by sequence model
